Left side:
- genistein 7-O-beta-D-glucoside [genistein 7-O-β-D-glucoside(1−)]: CHEBI:140305; formula C21H19O10, charge -1; SMILES O=c1c(-c2ccc(O)cc2)coc2cc(O[C@@H]3O[C@H](CO)[C@@H](O)[C@H](O)[C@H]3O)cc([O-])c12
- H2O [water]: CHEBI:15377; formula H2O, charge 0; SMILES O
Right side:
- genistein [genistein(1−)]: CHEBI:74224; formula C15H9O5, charge -1; SMILES O=c1c(-c2ccc(O)cc2)coc2cc([O-])cc(O)c12
- beta-D-glucose [β-D-glucose]: CHEBI:15903; formula C6H12O6, charge 0; SMILES OC[C@H]1O[C@@H](O)[C@H](O)[C@@H](O)[C@@H]1O
Reaction SMILES (left to right): O=C1C(C2=CC=C(O)C=C2)=COC2=C1C([O-])=CC(O[C@@H]1O[C@H](CO)[C@@H](O)[C@H](O)[C@H]1O)=C2.[H]O[H]>>O=C1C(C2=CC=C(O)C=C2)=COC2=C1C(O)=CC([O-])=C2.OC[C@H]1O[C@@H](O)[C@H](O)[C@@H](O)[C@@H]1O
Status: approved, chemically balanced.

Enzymes curated in Swiss-Prot (4 proteins, 4 organisms):
- Ovis aries (Sheep): LCT, Lactase/phlorizin hydrolase (W5PLZ6; physiological direction left-to-right; experimental; PMID:12594539)
- Homo sapiens (Human): LCT, Lactase/phlorizin hydrolase (P09848; physiological direction left-to-right; by similarity)
- Oryctolagus cuniculus (Rabbit): LCT, Lactase/phlorizin hydrolase (P09849; physiological direction left-to-right; by similarity)
- Rattus norvegicus (Rat): Lct, Lactase/phlorizin hydrolase (Q02401; physiological direction left-to-right; by similarity)

Literature: PMID:11106409, PMID:12594539, PMID:10692580

These participants make up RHEA:69687: genistein 7-O-beta-D-glucoside + H2O = genistein + beta-D-glucose
Cross-references: MetaCyc RXN-3590
Comment: Published in: "The configurations at the anomeric carbon of the reaction products of some digestive carbohydrases." Semenza, G., Curtius, H.-C., Raunhardt, O. & Muller, M. (1969) Carbohydr. Res.10, 417-428.
